Reaction: 1-18:2(9Z,12Z)-2-lysophosphatidylcholine + octadecanoate = Phosphatidylcholine(18:2(9Z,12Z)/18:0) + H2O
Not balanced or not checked.
Compounds:
- 1-18:2(9Z,12Z)-2-lysophosphatidylcholine (MNXM1091653; biggM:1agpc182)
- octadecanoate (MNXM236; chebi:25629), C18H35O2, charge -1, SMILES CCCCCCCCCCCCCCCCCC(=O)[O-]
- Phosphatidylcholine(18:2(9Z,12Z)/18:0) (MNXM1093781; biggM:pc182n6180)
- H2O (WATER; mnx:WATER), H2O, charge 0, SMILES [H]O[H]

The same reaction in each source database:
- BiGG: H+ + Octadecanoate (n-C18:0) + 1-18:2(9Z,12Z)-2-lysophosphatidylcholine = H2O H2O + Phosphatidylcholine(18:2(9Z,12Z)/18:0)

Names: Phospholipase A2 (18:2(9Z,12Z)/18:0) (phosphatidylcholine)

Source identifiers: BiGG PLA2PC_LNA_STC_c
MetaNetX MNXR160895
